Text mining of the figure suggests these Homo sapiens genes: IFNA13, IFNA10, IFNA17, MAPK10, TGFB1, IFNA7, TGFB2, IFNA14, IFNA16, IFNA21, IFNW1, IFNK, MAPK8, IFNA6, MAPK9, IFNA8, IFNA4, TGFB3, IFNA5, IFNB1, TNFSF10, FASLG, TNF, IFNA1, IFNA2

Caption: The central role of hepatocyte apoptosis in liver injury. Vulnerable hepatocytes undergo apoptosis when stressed. Apoptosis can be initiated via Kupffer cell release of TNF-α, leading to activation of JNK. Activated NK and NK T cells release Fas or TRAIL, and interferon gamma, which up-regulates Fas or TRAIL release, leading to death receptor–mediated hepatocyte apoptosis. Hepatocyte apoptosis can also occur via activation of the intrinsic pathway (not shown here). Apoptotic hepatocytes are engulfed Kupffer cells, leading in turn to their activation. Activated Kupffer cells secrete TNF-α, interleukins, and interferon to promote the inflammatory response. They also secrete transforming growth factor β, leading to activation of stellate cells. Stellate cells can also be directly activated by apoptotic bodies. Activated stellate cells secrete collagen type I, leading to liver fibrosis. Attenuation of hepatocyte apoptosis, or forced apoptosis of activated stellate cells, such as with proteasomal inhibitors or TRAIL, can lead to resolution of fibrosis.
Paper: Cellular and Molecular Mechanisms of Liver Injury. Harmeet Malhi, et al. Gastroenterology. ;134(6):1641-1654. PMC2553363, F5
Pathway figure: The central role of hepatocyte apoptosis in liver injury
